Pathway: AMP biosynthesis via de novo pathway
Organism: Streptococcus pyogenes serotype M3 (strain SSI-1)

Class: Purine metabolism

Sub-pathway: AMP from IMP
Step 1 of 2: Adenylosuccinate synthetase, gene purA (SPs0127), UniProt P0DD55, EC 6.3.4.4
  IMP + L-aspartate + GTP = N(6)-(1,2-dicarboxyethyl)-AMP + GDP + phosphate + 2 H(+) [RHEA:15753]
  Cofactors: Mg(2+)
  Location: Cytoplasm
  Function: Plays an important role in the de novo pathway of purine nucleotide biosynthesis. Catalyzes the first committed step in the biosynthesis of AMP from IMP.
  Evidence for the pathway: by sequence model
